Regulator: (S)-selisistat
Type: chemical
Organism: Homo sapiens
Identifier: CHEBI:90371

Targets:
- (S)-selisistat (chemical) down-regulates SIRT1 by chemical inhibition. Other